Organism: Homo sapiens
Source: Ramilowski location, location

Members (25):
- ABI1, ABI2, ARL4C, BAIAP2, CD302, CIB1, ENAH, FARP1, FGD4, FGF13, FSCN1, GPM6A, INPPL1, LY6G6D, MTM1, NGDN, NHERF1, PODXL, PPP1R9B, RAPH1, RIPOR2, SPATA13, TENM2, TIAM2, VIL1

Category: filopodium